MOB1A: innate immunity interactions
Curated in InnateDB. Organism: Homo sapiens.

APP physically associates with MOB1A (physical association). protein array, PMID 21832049